Chlorophyll biosynthesis in Prochlorococcus marinus (strain NATL2A)

Class: Porphyrin-containing compound metabolism

Member: Glutamyl-tRNA reductase, gene hemA (PMN2A_0174), UniProt Q46LG2, EC 1.2.1.70
  (S)-4-amino-5-oxopentanoate + tRNA(Glu) + NADP(+) = L-glutamyl-tRNA(Glu) + NADPH + H(+) [RHEA:12344]
  Function: Catalyzes the NADPH-dependent reduction of glutamyl-tRNA(Glu) to glutamate 1-semialdehyde (GSA).
  Evidence for the pathway: by sequence model
Member: Porphobilinogen deaminase, gene hemC (PMN2A_1828), UniProt Q46GS7, EC 2.5.1.61
  4 porphobilinogen + H2O = hydroxymethylbilane + 4 NH4(+) [RHEA:13185]
  Cofactors: dipyrromethane
  Function: Tetrapolymerization of the monopyrrole PBG into the hydroxymethylbilane pre-uroporphyrinogen in several discrete steps.
  Evidence for the pathway: by sequence model
Member: Glutamate-1-semialdehyde 2,1-aminomutase, gene hemL (PMN2A_1816), UniProt Q46GT9, EC 5.4.3.8
  (S)-4-amino-5-oxopentanoate = 5-aminolevulinate [RHEA:14265]
  Cofactors: pyridoxal 5'-phosphate
  Location: Cytoplasm
  Evidence for the pathway: by sequence model
